A lipid-related gene of Saccharomyces cerevisiae S288c (LIPID MAPS Proteome Database).

EC Number: 3.1.3.64
Catalytic Activity: 1-phosphatidyl-1D-myo-inositol 3-phosphate + H(2)O = 1-phosphatidyl-1D-myo-inositol + phosphate.
Function: Lipid phosphatase which dephosphorylates phosphatidylinositol 3-monophosphate (PI3P). Involved in the control of PI3P-dependent signaling and in the maintenance of endosomal system integrity. {ECO:0000269 PubMed:10900271, ECO:0000269 PubMed:15169871}.
Similarity: Belongs to the protein-tyrosine phosphatase family. Non-receptor class myotubularin subfamily
Similarity: Belongs to the protein-tyrosine phosphatase family. Non-receptor class myotubularin subfamily. {ECO:0000305}.
Similarity: Contains 1 myotubularin phosphatase domain
Similarity: Contains 1 myotubularin phosphatase domain. {ECO:0000255 PROSITE-ProRule:PRU00669}.
Subcellular Location: Cytoplasm .
Subcellular Location: Cytoplasm {ECO:0000269 PubMed:14562095}.
Reactome pathways: Metabolism; Metabolism of lipids and lipoproteins; Phospholipid metabolism; PI Metabolism; Synthesis of PIPs at the late endosome membrane; Synthesis of PIPs at the plasma membrane
GO function: mRNA binding (IDA); phosphatidylinositol-3-phosphatase activity (IMP); protein tyrosine phosphatase activity (IEA)
GO process: phosphatidylinositol dephosphorylation (IMP)
GO component: cytoplasm (IEA)
Domains: Myotubularin-like phosphatase domain; Protein-tyrosine phosphatase, active site; Protein-tyrosine phosphatase-like

The entry described above is YMR1, phosphatidylinositol-3-phosphatase YMR1 (Saccharomyces cerevisiae S288c).